RAD51D (RAD51-like 3 (S. cerevisiae))
Signalling relations curated in SPIKE. Organism: Homo sapiens.

- Member of: BCDX2 (complex)
- Interacts with: EFHD2 (IP) [PMID 16710300]; RAD51C (IP) [PMID 10749867, 14704354]; XRCC2 (Y2H) [PMID 10749867]; XRCC3 (IP) [PMID 16189514]; BLM [PMID 16876111]; DCD (Y2H) [PMID 17145710, 17353931]; RADIL (IP) [PMID 17353931]; RAD51 (Y2H) [PMID 10749867]